SynGO synapse annotation of Pak5
Organism: Mus musculus
Type: Gene Ontology causal activity model
Rationale: In a co-immunoprecipitation experiment, confirmed interaction between PAK7 and DISC1 in synaptoneurosomal preparations from total mouse brain. Immunostaining for PAK7 (green) and DISC1 (red) in brain sections containing hippocampus and cortex of P7 mice. 29/5/2017 Pim - There is a confusing nomenclature of PAK/PAK57 in uniprot. The names appear to be synonyms. This is also mentioned by the authors ("gene p21 Protein-Activated Kinase 7 (PAK7, also called PAK5)").. Experimental description: Mouse brain at P7-10.

Annotated activities:
1. activity of Pak5 [PMID 24474471]
   occurs in: synapse (part of hippocampal formation) [PMID 24474471]

Gene products: Pak5